MR1
Organism: Homo sapiens
Identifier: Q95460
Protein name: Major histocompatibility complex class I-related protein 1

Regulation collected from pathway and interaction resources:
1. AR (Androgen receptor) regulates transcription of MR1 [HTRIdb; PMID 20610535]
2. FOXP3 (Forkhead box protein P3) regulates transcription of MR1 [HTRIdb; PMID 20554955]
3. GLI1 (Transcription activator GLI1) induces transcription of MR1 [TFactS; PMID 19095649]
4. Binding partners, no direction known: B2M [DIP, HINT, IntAct; PMID 23051753, 23846752, 24101382, 24695216, 25049336, 26795251, 28166217, 31857486, 32123373, 32341160, 32709702, 32817339, 34845016, 36018322, 36403855, 37382893]

Intercellular roles and location: cell surface, extracellular, intracellular, plasma membrane, plasma membrane transmembrane, receptor, secreted, transmembrane, transmembrane predicted